Organism: Homo sapiens

Regulation collected from pathway and interaction resources:
CREB1 (Cyclic AMP-responsive element-binding protein 1) activates [this gene product] [SPIKE; PMID 20864035]
PRKD2 (Serine/threonine-protein kinase D2) acts on [this gene product] [PhosphoPoint, SPIKE; PMID 15231748]
Signalling regulators without a cited paper, each activates [this gene product]: TP63 [Wang]
FOXP3 (Forkhead box protein P3) regulates transcription of [this gene product] [HTRIdb; PMID 20554955]
IRF1 (Interferon regulatory factor 1) represses transcription of [this gene product] [DoRothEA-A, ExTRI, GEREDB, NTNU.Curated, ReMap, SIGNOR, TRRUST, DoRothEA confidence A; PMID 15560761]
IRF2 (Interferon regulatory factor 2) represses transcription of [this gene product] [ExTRI, GEREDB, NTNU.Curated, SIGNOR, TRRUST, DoRothEA confidence D; PMID 15560761]
Binding partners, no direction known: APC [SPIKE; PMID 20936779]; CELSR3 [HPRD, SPIKE; PMID 12421765, 17145710]; COL17A1 [BioGRID, Cui2007, HINT, HPRD, Lit-BM-17, NetPath, Wang; PMID 10637308, 12482924]; DCTN1 [HPRD, Lit-BM-17; PMID 14581450]; ERBIN [Cui2007, HPRD, Lit-BM-17, NetPath, Wang; PMID 11375975]; ID3 [Cui2007, Wang]; ITGB4 [Cui2007, HPRD, NetPath, SPIKE, Wang; PMID 10637308, 14668477, 12482924, 16713569]; MAPK6 [SPIKE; PMID 20936779]; MAPRE1 [HINT, IntAct, LMPID, Lit-BM-17; PMID 19632184, 22696216, 26496610, 33961781, 35271311, 26186194]; NFYC [SPIKE; PMID 20936779]; PAK2 [SPIKE; PMID 20936779]; SMAD9 [HPRD, SPIKE; PMID 15231748]; TRAF2 [Cui2007, Wang]

Intercellular roles and location: ecm, extracellular, intracellular, tight junction, transmembrane
NetPath pathways: Alpha6 Beta4 Integrin

Target: DST
Identifier: Q03001
Protein name: Dystonin